Large1 (MGI:MGI:1342270)
GO-CAM causal activity model. Organism: Mus musculus.

Annotated activities:
- Large1 has glucuronosyltransferase activity [direct assay: PMID 25138275]
- Large1 has glycosyltransferase activity; occurs in skeletal muscle tissue [mutant phenotype: PMID 25138275]
- Large1 has glycosyltransferase activity; occurs in brain [mutant phenotype: PMID 25138275]
- Large1 has glycosyltransferase activity; occurs in metanephros [mutant phenotype: PMID 25138275]
- Large1 has glycosyltransferase activity; occurs in heart [mutant phenotype: PMID 25138275]
- Large1 has xylosyltransferase activity [direct assay: PMID 25138275]
Other statements:
- Large1 (located in intracellular membrane-bounded organelle) [direct assay: PMID 25138275]